2 reactions in ModelSEED biochemistry, ordered through shared intermediates.

1. L-lysine carboxy-lyase (cadaverine-forming) (rxn00322): L-Lysine + H+ => CO2 + Cadaverine. EC 4.1.1.18
2. S-adenosylmethioninamine:cadaverine 3-aminopropyltransferase (rxn12049): S-Adenosylmethioninamine + Cadaverine => H+ + 5-Methylthioadenosine + Aminopropylcadaverine. EC 2.5.1.16

These steps belong to the MetaCyc pathway aminopropylcadaverine biosynthesis.
Classes: Amine and Polyamine Biosynthesis
Contained in: superpathway of polyamine biosynthesis I; superpathway of arginine and polyamine biosynthesis
Contains: L-lysine degradation I